Organism: Mus musculus

Ligands in cell-cell communication lists:
1. Edn1 (Endothelin-1): listed by Baccin 2020, Cain 2020, CellChatDB v2, CellTalkDB, ConnectomeDB2025, Ding 2016, LIANA mouse consensus, NicheNet v1, OmniPath ligrecextra, Skelly 2018; EDN signalling; secreted signaling; KEGG: mmu04080; inferred from the human pair; stimulation; Cytokine; secreted ligand; curators' verdict: correct; PMID 16381603, 10770212, 7647976, 9082970, 8440682, 6479761, 15629009, 7509919, 23597562, 16713569, 36882417, 16597412, 90829707
2. Edn2 (Endothelin-2): listed by Baccin 2020, Cain 2020, CellChatDB v2, CellTalkDB, ConnectomeDB2025, Ding 2016, LIANA mouse consensus, NicheNet v1, OmniPath ligrecextra, Skelly 2018; EDN signalling; secreted signaling; KEGG: mmu04080; inferred from the human pair; stimulation; secreted ligand; curators' verdict: not expressed; PMID 16381603, 9082970, 7647976, 2175397, 8440682, 15629009
3. Edn3 (Endothelin-3): listed by Baccin 2020, Cain 2020, CellChatDB v2, CellTalkDB, ConnectomeDB2025, LIANA mouse consensus, NicheNet v1, OmniPath ligrecextra, Skelly 2018, Yuzwa 2016; EDN signalling; secreted signaling; KEGG: mmu04080; inferred from the human pair; predicted; secreted ligand; curators' verdict: correct; PMID 16381603, 11982704, 8440682, 16189514, 15629009
4. Gnai2 (Guanine nucleotide-binding protein G(i) subunit alpha-2): listed by Cain 2020, LIANA mouse consensus, OmniPath ligrecextra, Skelly 2018; PMID 7882989, 16189514
5. Lta (Lymphotoxin-alpha): listed by Cain 2020, OmniPath ligrecextra, Skelly 2018
6. Agt (Angiotensinogen): listed by NicheNet v1; predicted
7. Anxa1 (Annexin A1): listed by NicheNet v1; predicted
8. App (Amyloid-beta precursor protein): listed by NicheNet v1; predicted
9. Avp (Vasopressin-neurophysin 2-copeptin): listed by NicheNet v1; predicted
10. Cck (Cholecystokinin): listed by NicheNet v1; predicted
11. D9Mgc40e: listed by Yuzwa 2016
12. F2 (Prothrombin): listed by NicheNet v1; predicted
13. Gast (Gastrin): listed by NicheNet v1; predicted
14. Gcg (Pro-glucagon): listed by NicheNet v1; predicted
15. Ghrl (Appetite-regulating hormone): listed by NicheNet v1; predicted
16. Gnrh1 (Progonadoliberin-1): listed by NicheNet v1; predicted
17. Grp (Gastrin-releasing peptide): listed by NicheNet v1; predicted
18. Hcrt (Hypocretin neuropeptide precursor): listed by NicheNet v1; predicted
19. Kiss1 (Metastasis-suppressor KiSS-1): listed by NicheNet v1; predicted
20. Kng1 (Kininogen-1): listed by NicheNet v1; predicted
21. Nmb (Neuromedin-B): listed by NicheNet v1; predicted
22. Nms (Neuromedin-S): listed by NicheNet v1; predicted
23. Nmu (Neuromedin-U): listed by NicheNet v1; predicted
24. Npff (Pro-FMRFamide-related neuropeptide FF): listed by NicheNet v1; predicted
25. Nps (Neuropeptide S): listed by NicheNet v1; predicted
26. Nts (Neurotensin/neuromedin N): listed by NicheNet v1; predicted
27. Oxt (Oxytocin-neurophysin 1): listed by NicheNet v1; predicted
28. Pmch (Pro-MCH): listed by NicheNet v1; predicted
29. Prok1 (Prokineticin-1): listed by NicheNet v1; predicted
30. Prok2 (Prokineticin-2): listed by NicheNet v1; predicted
31. Qrfp (Orexigenic neuropeptide QRFP): listed by NicheNet v1; predicted
32. Saa1 (Serum amyloid A-1 protein): listed by NicheNet v1; predicted
33. Tac1 (Protachykinin-1): listed by NicheNet v1; predicted
34. Tac2: listed by NicheNet v1; predicted
35. Trh (Pro-thyrotropin-releasing hormone): listed by NicheNet v1; predicted
36. Uts2 (Urotensin-2): listed by NicheNet v1; predicted
37. Uts2b (Urotensin-2B): listed by NicheNet v1; predicted
38. Xcl1 (Lymphotactin): listed by NicheNet v1; predicted

Receptor: Ednra
Protein name: Endothelin-1 receptor